# FruR regulon

Organism: Corynebacterium glutamicum ATCC 13032
Source: RegPrecise 3
Regulator type: Transcription factor
Regulation mode: repressor
Size: 5 genes in 2 operons
Method: comparative genomics reconstruction; positions are relative to the first gene's start codon

Regulated operons:
Operon fruR-pfkB-ptsF-ptsH
  Site: TTCCACAATCGGAA at -102 (score 4.8)
  fruR (cg2118): Fructose utilization transcriptional regulator FruR, DeoR family
  pfkB (cg2119): 1-phosphofructokinase
  ptsF (cg2120): Fructose-specific PTS, IIABC component
  ptsH (cg2121): Phosphocarrier protein of PTS system
Operon ptsI
  Site: TTCCGATTGTGGAA at -318 (score 4.8)
  ptsI (cg2117): Phosphoenolpyruvate-protein phosphotransferase of PTS system (EC 2.7.3.9)

Biological process: Fructose utilization
Effector: Fructose-6-phosphate
Regulator family: DeoR
Regulator locus tag: cg2118
Regulog: FruR - Corynebacteriaceae
